# ADP-sugar diphosphatase
EC 3.6.1.21
Class: Hydrolases > Acting on acid anhydrides > In phosphorus-containing anhydrides
Systematic name: ADP-sugar sugarphosphohydrolase
Also called: ADP-sugar pyrophosphatase; adenosine diphosphosugar pyrophosphatase

Reaction
* ADP-sugar + H2O = AMP + alpha-D-aldose 1-phosphate

Reactions in KEGG
* ADP-ribose + H2O <=> AMP + D-Ribose 5-phosphate (R01054)
* GDP-mannose + H2O <=> GMP + D-Mannose 1-phosphate (R00881)
* ADP-glucose + H2O <=> AMP + D-Glucose 1-phosphate (R00951)
* ADP-ribose + H2O <=> alpha-D-Ribose 1-phosphate + AMP (R01885)
* ADP-mannose + H2O <=> AMP + D-Mannose 1-phosphate (R02677)
* ADP-sugar + H2O <=> AMP + alpha-D-Aldose 1-phosphate (R03570)

Substrates
* ADP-sugar; H2O

Products
* AMP; alpha-D-aldose 1-phosphate

Pathways
* Fructose and mannose metabolism (map00051)
* Purine metabolism (map00230)
* Starch and sucrose metabolism (map00500)
* Metabolic pathways (map01100)
* Biosynthesis of secondary metabolites (map01110)

Comment
* Has a specificity that is distinct from that of UDP-sugar diphosphatase (EC 3.6.1.45).

Orthologs
* ADP-sugar diphosphatase (NUDX14, K18447): Arabidopsis NUDX14

History
* EC 3.6.1.21 created 1972, modified 1999

References
* Rodriguez P et al. A pyrophosphatase from mammalian tissues specific for derivatives of ADP. Biochim Biophys Acta 167:199-201 (1968) PMID:5686292
